# remogliflozin
Type: synthetic organic

Targets:
1. Sodium/glucose cotransporter 1 [SLC5A1] (inhibitor, inhibition, non-selective; pKi 5.3; human; PMID 18583547)
2. Sodium/glucose cotransporter 2 [SLC5A2] (inhibitor, inhibition, non-selective; pKi 7.9; human; PMID 18583547)